6',7'-Dihydroxybergamottin
KEGG compound C22156
Also called: 6,7-Dihydroxybergamottin

Properties
* Formula: C21H24O6
* Exact mass: 372.1573
* Mol weight: 372.41

Reactions
* Epoxybergamottin <=> 6',7'-Dihydroxybergamottin (R12883)

Pathways
* Biosynthesis of various plant secondary metabolites (map00999)

Cross-references
* CAS: 145414-76-2
* PubChem: 405226347
* ChEBI: 175789
